4 reactions in ModelSEED biochemistry, ordered through shared intermediates.

1. rxn05065 | 2,7,4'-trihydroxyisoflavanone hydro-lyase (daidzein-forming) | 2,7,4'-Trihydroxyisoflavanone => H2O + H+ + Daidzein | EC 4.2.1.105
2. rxn04419 | S-adenosyl-L-methionine:isoflavone 4'-O-methyltransferase | S-Adenosyl-L-methionine + Daidzein <=> S-Adenosyl-homocysteine + H+ + Formononetin | EC 2.1.1.212, 2.1.1.46
3. rxn14192 | S-adenosyl-L-methionine:isoflavone 4'-O-methyltransferase | S-Adenosyl-L-methionine + 2,7,4'-Trihydroxyisoflavanone <=> S-Adenosyl-homocysteine + H+ + 2,7-Dihydroxy-4'-methoxyisoflavanone | EC 2.1.1.212
4. rxn07537 | 2,7-dihydroxy-4'-methoxyisoflavanone hydro-lyase (formononetin-forming) | 2,7-Dihydroxy-4'-methoxyisoflavanone => H2O + H+ + Formononetin | EC 4.2.1.105

These steps belong to the MetaCyc pathway formononetin biosynthesis.
Classes: Isoflavonoid Phytoalexin Biosynthesis; Isoflavonoid Biosynthesis; Phytoalexin Biosynthesis; Flavonoid Biosynthesis; Phenylpropanoid Derivative Biosynthesis; Secondary Metabolite Biosynthesis
Contained in: superpathway of pterocarpan biosynthesis (via formononetin)